Curated chemical-gene interactions, Comparative Toxicogenomics Database
Organism: Mus musculus

The compound results in decreased activity of protein:
- Tyr (PMID 17827726)

Compound: 4-(6-hydroxy-2-naphthyl)-1,3-benzenediol (MeSH C523393)
